Pathway: N(7)-methylguanine-tRNA biosynthesis
Organism: Ralstonia pickettii (strain 12J)

Class: tRNA modification

Member: tRNA (guanine-N(7)-)-methyltransferase, gene trmB (Rpic_0653), UniProt B2U7E2, EC 2.1.1.33
  guanosine(46) in tRNA + S-adenosyl-L-methionine = N(7)-methylguanosine(46) in tRNA + S-adenosyl-L-homocysteine [RHEA:42708]
  Evidence for the pathway: by sequence model
